Pathway figure: Role of RIPK1 in ConA hepatitis model
Paper: RIPK1 protects from TNF-α-mediated liver damage during hepatitis. Aveline Filliol, et al. Cell Death Dis. 2016 Nov;7(11):e2462. PMC5260888, Figure 7
Possible Homo sapiens genes, matched automatically to the figure's text: TRADD, RIPK1, TRAF2

Caption: Role of RIPK1 in ConA hepatitis model. Schema of cell death pathway during ConA hepatitis in WT and Ripk1LPC-KO mice. The lectin activates LT, KC, NK and NKT cells, which result in the release by these cells of cytokines, such as TNF-α and IFN-γ. Activation of NKT cells induces hepatocyte death mediated by TRAIL/DR5 signaling, and potentially also by TNFR1, which depends on RIPK1 kinase activity. TNF/TNFR1 binding also induces assembly of complex I by recruitment of TRADD, RIPK1 and TRAF2 preventing caspase activation and limiting cell death. RIPK1 deficiency induces TRAF2 destabilization upon stimulation and promotes formation of complex II by caspase-8 and apoptosis induction
